Text mining of the figure suggests these Homo sapiens genes: PRKACA, PRKAR1A, MC2R

Caption: Molecular alterations in cortisol-producing benign adrenal cortical neoplasms. In normal physiology, cortisol production by adrenal zona fasciculata cells is mediated by the cyclic adenosine monophosphate (cAMP)/protein kinase A (PKA) signaling pathway. In the resting state, PKA is an inactive tetramer, with two catalytic subunits (PKA-C) bound to two regulatory subunits (PKA-R). Under stress, the pituitary gland produces corticotropin (ACTH), which binds to melanocortin-2 receptor (MC2R), causing activation of adenylyl cyclase (AC) through stimulatory G-protein α stimulatory subunit (Gsα) and generating cAMP from ATP. The cAMP then binds to PKA-R, causing the release of PKA-C and phosphorylating (P) downstream elements, including cAMP response element-binding protein (CREB), enabling cortisol synthesis. Cyclic AMP is hydrolyzed by phosphodiesterase (PDE), and the PKA subunit is reassembled again, returning to its inactive state. In adrenal Cushing syndrome, molecular alterations implicating PKA-C (PRKACA), PKA-R (PRKAR1A), Gsα [G-protein alpha subunit (GNAS)], PDE (PDE8B, PDE11A), MC2R, and aberrant G-protein-coupled receptors (GPCRs) have been identified in cortisol-producing adenomas. These molecular alterations are thought to result in autonomous cortisol production and cellular proliferation through aberrant activation of the cAMP/PKA signaling pathway.
Paper: The Many Faces of Primary Aldosteronism and Cushing Syndrome: A Reflection of Adrenocortical Tumor Heterogeneity. Ozgur Mete, et al. Front Med (Lausanne). 2018;5:54. PMC5857537, F7
Pathway figure: Molecular alterations in cortisol-producing benign adrenal cortical neoplasms
